MNXR105706: Y+LAT2 Utilized transport

Reaction: Na(+) (MNXM27) [side 1] + L-glutamine (MNXM37) [side 2] + L-tyrosine (MNXM76) [side 1] = Na(+) (MNXM27) [side 2] + L-glutamine (MNXM37) [side 1] + L-tyrosine (MNXM76) [side 2]
Mass and charge balanced. Transport between compartments.
Compounds:
- Na(+) (MNXM27; chebi:29101), Na, charge 1, SMILES [Na+]
- L-glutamine (MNXM37; chebi:58359), C5H10N2O3, charge 0, SMILES NC(=O)CC[C@H]([NH3+])C(=O)[O-]
- L-tyrosine (MNXM76; chebi:58315), C9H11NO3, charge 0, SMILES [NH3+][C@@H](CC1=CC=C(O)C=C1)C(=O)[O-]

The same reaction in each source database:
- BiGG r1779 (Y+LAT2 Utilized transport): Sodium [cytosol] + L-Tyrosine [cytosol] + L-Glutamine [extracellular] = L-Glutamine [cytosol] + Sodium [extracellular] + L-Tyrosine [extracellular]
- VMH r1779: Sodium [extracellular] + L-glutamine [cytosol] + L-tyrosine [extracellular] => Sodium [cytosol] + L-glutamine [extracellular] + L-tyrosine [cytosol]
